Inhibition of cGAS-STING signaling by PRKDC (Human)
GO-CAM causal activity model. Organism: Homo sapiens.

Activities in causal order:
1. protein serine/threonine kinase activity, enabled by PRKDC [direct assay: PMID 33273464]
   input: CGAS [PMID 33273464]
   part of: negative regulation of cGAS/STING signaling pathway [PMID 33273464]
   directly negatively regulates (-) step 3 (CGAS molecular condensate scaffold activity) [direct assay: PMID 33273464]

2. double-stranded DNA binding, enabled by CGAS [direct assay: PMID 32911482, PMID 32912999]
   part of: cGAS/STING signaling pathway [PMID 32911482, PMID 32912999]
   directly positively regulates (+) step 3 (CGAS molecular condensate scaffold activity) [direct assay: PMID 32911482, PMID 32912999]

3. molecular condensate scaffold activity, enabled by CGAS [direct assay: PMID 32911482, PMID 32912999]
   part of: cGAS/STING signaling pathway [PMID 32911482, PMID 32912999]
   directly positively regulates (+) step 4 (CGAS 2',3'-cyclic GMP-AMP synthase activity) [direct assay: PMID 30842659, PMID 30842662]

4. 2',3'-cyclic GMP-AMP synthase activity, enabled by CGAS [direct assay: PMID 32911482, PMID 32912999]
   part of: cGAS/STING signaling pathway [PMID 32911482, PMID 32912999]

Gene products: CGAS, PRKDC